Caption: A working model of the bacterial lignan metabolism pathway is presented. Several transporters, which traffic small molecules (ABC transporters) or ions (MFS transporters) across bacterial membranes, were significantly up-regulated in response to lignan doses and may be responsible for funneling substrates or products across cell membranes. Ber: benzyl ether reductase; Glm: guaiacol lignan methyltransferase; Cldh: catechol lignan dehydroxylase; Edl: enterodiol lactonizing enzyme; ABC: ATP-binding cassette; MFS: major facilitator superfamily.
Paper: Genetic basis for the cooperative bioactivation of plant lignans by Eggerthella lenta and other human gut bacteria. Elizabeth N. Bess, et al. Nat Microbiol. ;5(1):56-66. PMC6941677, F5
Pathway figure: Putative enzymes mediating bacterial metabolism of dietary lignans
